Organism: Vibrio vulnificus (strain CMCP6)

Member: tRNA-cytidine(32) 2-sulfurtransferase, gene ttcA (VV1_2608), UniProt Q8D9J0, EC 2.8.1.-
  cytidine(32) in tRNA + S-sulfanyl-L-cysteinyl-[cysteine desulfurase] + AH2 + ATP => 2-thiocytidine(32) in tRNA + L-cysteinyl-[cysteine desulfurase] + A + AMP + diphosphate + H(+) [RHEA:57048]
  Cofactors: Mg(2+), [4Fe-4S] cluster
  Location: Cytoplasm
  Evidence for the pathway: by sequence model

Pathway: tRNA modification in Vibrio vulnificus (strain CMCP6).
